Reaction: ATP + Thymidine <-> ADP + dTMP (SABIO-RK) (part 2 of 2)

Human herpesvirus 1: thymidine kinase (EC 2.7.1.21).
  forward direction; rate law Michaelis-Menten; recombinant; pH 6, 37 °C; kcat 0.455 s^-1, concentration(unknown compound) 1e-10 to 1.25e-09 M, kcat/Km(Thymidine) 1.2e+06 M^-1 s^-1, Km(Thymidine) 3.8e-07 M, concentration(ATP) 0.01 M
  forward direction; rate law Competitive product inhibition; recombinant; pH 6, 37 °C; concentration(Thymidine) 5e-08 to 1e-06 M, Km(Thymidine) 5.6e-07 M, Ki(dTMP) 1.25e-05 M, concentration(unknown compound) 1e-06 M, kcat 0.212 s^-1, concentration(ATP) 0.01 M
  forward direction; rate law Michaelis-Menten; recombinant; pH 6, 37 °C; concentration(Thymidine) 1e-06 M, concentration(ATP) 0 to 0.01 M, Km(ATP) 3.23e-05 M, concentration(unknown compound) 1e-06 M, kcat 0.212 s^-1
  forward direction; rate law Competitive inhibition; recombinant; pH 6, 37 °C; Ki(dTTP) 6.58e-05 M
  forward direction; rate law Michaelis-Menten; recombinant; pH 6, 37 °C; Km(Thymidine) 5.6e-07 M, concentration(unknown compound) 1e-06 M, concentration(Thymidine) 5e-08 to 1e-06 M, kcat 0.212 s^-1, kcat/Km(Thymidine) 3.8e+05 M^-1 s^-1, concentration(ATP) 0.01 M
Human herpesvirus 1: thymidine kinase (EC 2.7.1.21). Source: Kinetics and Crystal Structure of the Wild-Type and the Engineered Y101F Mutant of Herpes simplex Virus Type 1 Thymidine Kinase Interacting with (North)-methanocarba-thymidine (PMID 10924157).
  forward direction; rate law Michaelis-Menten; recombinant; pH 7.2; concentration(Thymidine) 0 to 0.002 M, concentration(ATP) 0.005 M, kcat 0.35 ± 0.02 s^-1, concentration(unknown compound) 0.07 mg/ml, Km(Thymidine) 2e-07 ± 5e-08 M
  forward direction; concentration(ATP) 0.005 M, Km(Thymidine) 2.5e-06 ± 5e-07 M, concentration(Enzyme) 0.07 mg/ml, concentration(Thymidine) 0 to 0.001 M, kcat 0.19 ± 0.05 s^-1
  forward direction; inhibited by North-Methanocarbathymine; rate law Competitive inhibition; recombinant; pH 7.2; Ki(North-Methanocarbathymine) 1.14e-05 ± 1.6e-06 M, Km(Thymidine) 2e-07 ± 5e-08 M, concentration(Thymidine) 0.002 M, concentration(unknown compound) 0.07 mg/ml
  forward direction; inhibited by North-Methanocarbathymine; Km(Thymidine) 2.5e-06 ± 5e-07 M, Ki(North-Methanocarbathymine) 5.15e-05 ± 5.1e-06 M, concentration(Thymidine) 0.002 M, concentration(Enzyme) 0.07 mg/ml
Human herpesvirus 1: thymidine kinase (EC 2.7.1.21), TK (Q9QNF7). Source: Cloning and characterization of the multisubstrate deoxyribonucleoside kinase of Drosophila melanogaster (PMID 10446143).
  forward direction; inhibited by 2'-Deoxyuridine; concentration(Deoxythymidine) 1e-06 M, IC50(Deoxyuridine) 0.000122 ± 8e-06 M, concentration(ATP) 0.0025 M
  forward direction; inhibited by 2',2'-Difluorodeoxyguanosine; concentration(ATP) 0.0025 M, concentration(Deoxythymidine) 1e-06 M, IC50(2',2'-Difluorodeoxyguanosine) 0.000255 ± 0.000196 M
  forward direction; inhibited by Ganciclovir; concentration(Deoxythymidine) 1e-06 M, concentration(ATP) 0.0025 M, IC50(Ganciclovir) 0.000102 ± 6.2e-05 M
  forward direction; inhibited by 3'-Azido-2',3'-dideoxythymidine; concentration(ATP) 0.0025 M, IC50(3'-Azido-2',3'-dideoxythymidine) 1.84e-05 ± 1.07e-05 M, concentration(Deoxythymidine) 1e-06 M
  forward direction; inhibited by Stavudine; concentration(ATP) 0.0025 M, IC50(2',3'-Didehydro-3'-deoxythymidine) 0.00086 ± 0.000198 M, concentration(Deoxythymidine) 1e-06 M
  forward direction; inhibited by E-5-(2-Bromovinyl)-1-beta-D-arabinofuranosyluracil; concentration(Deoxythymidine) 1e-06 M, IC50(E-5-(2-Bromovinyl)-1-beta-D-arabinofuranosyluracil) 3.56e-06 ± 1.5e-06 M, concentration(ATP) 0.0025 M
  forward direction; inhibited by E-5-(2-Bromovinyl)-2'-deoxyuridine; concentration(ATP) 0.0025 M, concentration(Deoxythymidine) 1e-06 M, IC50(E-5-(2-Bromovinyl)-2'-deoxyuridine) 2.87e-06 ± 1.54e-06 M
  forward direction; inhibited by 5-Fluoro-2'-deoxyuridine; IC50(5-Fluoro-2'-deoxyuridine) 5.82e-05 ± 3.21e-05 M, concentration(Deoxythymidine) 1e-06 M, concentration(ATP) 0.0025 M
  forward direction; inhibited by 1-(2-Deoxy-2-fluoro-beta-D-arabinofuranosyl)-5-iodouracil; concentration(ATP) 0.0025 M, concentration(Deoxythymidine) 1e-06 M, IC50(1-(2-Deoxy-2-fluoro-beta-D-arabinofuranosyl)-5-iodouracil) 2.29e-06 ± 1.31e-06 M
Human herpesvirus 1: thymidine kinase (EC 2.7.1.21), TK (Q9QNF7). Source: Substrate diversity of herpes simplex virus thymidine kinase. Impact Of the kinematics of the enzyme (PMID 10542226).
  forward direction; rate law Michaelis-Menten; pH 6.5; Km(Thymidine) 2e-07 ± 5e-08 M, concentration(ATP) 0.005 M, kcat 0.3 ± 0.014 s^-1
  forward direction; concentration(ATP) 0.005 M, Km(Thymidine) 3.6e-07 ± 7e-08 M, kcat 0.51 ± 0.039 s^-1
  forward direction; concentration(ATP) 0.005 M, kcat 0.46 ± 0.08 s^-1, Km(Thymidine) 5.1e-07 ± 2.3e-07 M
  forward direction; kcat 0.006 ± 0.002 s^-1, concentration(ATP) 0.005 M, Km(Thymidine) 0.000112 ± 2.1e-05 M
  forward direction; Km(Thymidine) 0.000183 ± 4.2e-05 M, concentration(ATP) 0.005 M, kcat 0.04 ± 0.005 s^-1
  forward direction; kcat 0.016 ± 0.0003 s^-1, Km(Thymidine) 1.23e-05 ± 1.16e-06 M, concentration(ATP) 0.005 M
Human herpesvirus 1: thymidine kinase (EC 2.7.1.21), TK (Q9QNF7). Source: Conservative Mutations of Glutamine-125 in Herpes Simplex Virus Type 1 Thymidine Kinase Result in a Ganciclovir Kinase with Minimal Deoxypyrimidine Kinase Activities (PMID 10747801).
  forward direction; rate law Michaelis-Menten; recombinant; pH 7.6, 37 °C; concentration(Thymidine) 1e-07 to 4e-06 M, concentration(unknown compound) 0.004 mg/ml, kcat/Km(Thymidine) 6.7e+04 M^-1 s^-1, Km(Thymidine) 9e-07 M, kcat 0.06 s^-1, concentration(ATP) 0.005 M
  forward direction; Km(Thymidine) 2e-05 M, concentration(ATP) 0.005 M, concentration(Enzyme) 0.008 mg/ml, kcat 0.13 s^-1, concentration(Thymidine) 2.5e-07 to 1e-05 M, kcat/Km(Thymidine) 6500 M^-1 s^-1
  forward direction; kcat 0.003 s^-1, concentration(ATP) 0.005 M, Km(Thymidine) 3e-06 M, concentration(Enzyme) 0.02 mg/ml, concentration(Thymidine) 5e-07 to 2.5e-06 M, kcat/Km(Thymidine) 844 M^-1 s^-1
  forward direction; Km(Thymidine) 0.006 M, concentration(Thymidine) 0.0001 to 0.0025 M, kcat/Km(Thymidine) 18 M^-1 s^-1, concentration(Enzyme) 0.16 mg/ml, concentration(ATP) 0.005 M, kcat 0.11 s^-1
Human herpesvirus 1: thymidine kinase (EC 2.7.1.21), TK (Q9QNF7). Source: Characterization of herpes simplex virus type 1 thymidine kinase mutants engineered for improved ganciclovir or acyclovir activity (PMID 12192082).
  forward direction; rate law Michaelis-Menten; recombinant; pH 6, 37 °C; kcat/Km(Thymidine) 1.2e+06 M^-1 s^-1, concentration(Thymidine) 0 to 1e-06 M, Km(Thymidine) 3.8e-07 M, kcat 0.46 s^-1, concentration(ATP) 0.01 M
  forward direction; concentration(Thymidine) 0 to 1e-06 M, kcat/Km(Thymidine) 7300 M^-1 s^-1, concentration(ATP) 0.01 M, kcat 0.007 s^-1, Km(Thymidine) 9.5e-07 M
  forward direction; kcat 0.0062 s^-1, concentration(ATP) 0.01 M, kcat/Km(Thymidine) 4800 M^-1 s^-1, Km(Thymidine) 1.3e-06 M, concentration(Thymidine) 0 to 1e-06 M
  forward direction; kcat 0.017 s^-1, Km(Thymidine) 2.64e-06 M, concentration(ATP) 0.01 M, concentration(Thymidine) 0 to 1e-06 M, kcat/Km(Thymidine) 6300 M^-1 s^-1
Mus musculus: thymidine kinase (EC 2.7.1.21). Source: Activity profiles of deoxynucleoside kinases and 5`-nucleotidases in cultured adipocytes and myoblastic cells: insights into mitochondrial toxicity of nucleoside analogs (PMID 15748706).
  forward direction; tissue 3T3-L1 cell; inhibited by Stavudine; concentration(d4T) 0.0001 M, concentration(Thymidine) 1.1e-05 M, specific enz. activity 1.53e-09 ± 7.5e-11 mol s^-1 g^-1, concentration(ATP) 0.005 M
  forward direction; tissue 3T3-L1 cell; specific enz. activity 1.637e-09 ± 4.833e-11 mol s^-1 g^-1, concentration(Thymidine) 1.1e-05 M, concentration(ATP) 0.005 M
  forward direction; tissue adipocyte; inhibited by Stavudine; specific enz. activity 1.767e-10 ± 1.667e-12 mol s^-1 g^-1, concentration(ATP) 0.005 M, concentration(Thymidine) 1.1e-05 M, concentration(d4T) 0.0001 M
  forward direction; tissue adipocyte; inhibited by Stavudine; concentration(d4T) 0.0005 M, concentration(Thymidine) 1.1e-05 M, concentration(ATP) 0.005 M, specific enz. activity 1.533e-10 ± 3.333e-12 mol s^-1 g^-1
  forward direction; tissue 3T3-L1 cell; inhibited by Stavudine; concentration(d4T) 0.0005 M, concentration(ATP) 0.005 M, specific enz. activity 1.395e-09 ± 2.167e-11 mol s^-1 g^-1, concentration(Thymidine) 1.1e-05 M
  forward direction; tissue 3T3-L1 cell; inhibited by Zidovudine; concentration(ATP) 0.005 M, specific enz. activity 6.788e-10 ± 9.167e-11 mol s^-1 g^-1, concentration(Zidovudine) 2e-05 M, concentration(Thymidine) 1.1e-05 M
  forward direction; tissue 3T3-L1 cell; inhibited by Zidovudine; concentration(Thymidine) 1.1e-05 M, concentration(ATP) 0.005 M, concentration(Zidovudine) 0.0001 M, specific enz. activity 4.683e-10 ± 1.667e-12 mol s^-1 g^-1
  forward direction; tissue adipocyte; inhibited by Zidovudine; specific enz. activity 1.067e-10 ± 3.333e-12 mol s^-1 g^-1, concentration(Zidovudine) 2e-05 M, concentration(ATP) 0.005 M, concentration(Thymidine) 1.1e-05 M
Mus musculus: thymidine kinase (EC 2.7.1.21), Tk1 (P04184). Source: Activity profiles of deoxynucleoside kinases and 5`-nucleotidases in cultured adipocytes and myoblastic cells: insights into mitochondrial toxicity of nucleoside analogs (PMID 15748706).
  forward direction; tissue 3T3-L1 cell; specific enz. activity 2.217e-10 ± 1.167e-11 mol s^-1 g^-1, concentration(Thymidine) 1.1e-05 M, concentration(ATP) 0.005 M
  forward direction; tissue adipocyte; specific enz. activity 2.067e-10 ± 2.167e-11 mol s^-1 g^-1, concentration(Thymidine) 1.1e-05 M, concentration(ATP) 0.005 M
Mus musculus: thymidine kinase (EC 2.7.1.21), Tk2 (Q9R088). Source: Cloning and characterization of full-length mouse thymidine kinase 2: the N-terminal sequence directs import of the precursor protein into mitochondria (PMID 11023833).
  forward direction; rate law Michaelis-Menten; recombinant; pH 7.6; concentration(Thymidine) 0 to 1e-05 M, concentration(ATP) 0.005 M, Km(Thymidine) 3.4e-06 M, Vmax 1.067e-06 mol s^-1 g^-1, Vmax/Km(Thymidine) 0.3167 l g^-1 s^-1
  forward direction; rate law Michaelis-Menten; recombinant; pH 7.6; concentration(Thymidine) 0 to 1e-05 M, concentration(ATP) 0.005 M, Vmax 4.733e-06 mol s^-1 g^-1, Vmax/Km(Thymidine) 0.9667 l g^-1 s^-1, Km(Thymidine) 4.9e-06 M
  forward direction; rate law Michaelis-Menten; recombinant; pH 7.6; concentration(Thymidine) 0 to 1e-05 M, Km(Thymidine) 7.3e-06 M, Vmax/Km(Thymidine) 3.567 l g^-1 s^-1, concentration(ATP) 0.005 M, Vmax 2.605e-05 mol s^-1 g^-1
Rattus norvegicus: thymidine kinase (EC 2.7.1.21). Source: Activity profiles of deoxynucleoside kinases and 5`-nucleotidases in cultured adipocytes and myoblastic cells: insights into mitochondrial toxicity of nucleoside analogs (PMID 15748706).
  forward direction; tissue myoblast cell line; concentration(ATP) 0.005 M, specific enz. activity 1.308e-08 ± 1.067e-10 mol s^-1 g^-1, concentration(Thymidine) 1.1e-05 M
  forward direction; tissue myoblast cell line; inhibited by Stavudine; concentration(Thymidine) 1.1e-05 M, concentration(d4T) 0.0005 M, concentration(ATP) 0.005 M, specific enz. activity 1.138e-08 ± 1.783e-10 mol s^-1 g^-1
  forward direction; tissue myoblast cell line; inhibited by Stavudine; concentration(d4T) 0.0001 M, concentration(ATP) 0.005 M, specific enz. activity 1.255e-08 ± 1.033e-10 mol s^-1 g^-1, concentration(Thymidine) 1.1e-05 M
  forward direction; tissue myoblast cell line; inhibited by Stavudine; concentration(ATP) 0.005 M, concentration(Thymidine) 1.1e-05 M, concentration(d4T) 0.0001 M, specific enz. activity 3.333e-11 ± 1.667e-12 mol s^-1 g^-1
  forward direction; tissue myoblast cell line; inhibited by Stavudine; concentration(Thymidine) 1.1e-05 M, specific enz. activity 3e-11 ± 1.667e-12 mol s^-1 g^-1, concentration(d4T) 0.0005 M, concentration(ATP) 0.005 M
  forward direction; tissue myoblast cell line; inhibited by Zidovudine; concentration(ATP) 0.005 M, concentration(Thymidine) 1.1e-05 M, concentration(Zidovudine) 2e-05 M, specific enz. activity 4.807e-09 ± 1.933e-10 mol s^-1 g^-1
  forward direction; tissue myoblast cell line; inhibited by Zidovudine; concentration(Zidovudine) 0.0001 M, concentration(Thymidine) 1.1e-05 M, concentration(ATP) 0.005 M, specific enz. activity 1.49e-09 ± 8.833e-11 mol s^-1 g^-1
  forward direction; tissue myoblast cell line; inhibited by Zidovudine; concentration(ATP) 0.005 M, concentration(Thymidine) 1.1e-05 M, concentration(Zidovudine) 0.0001 M, specific enz. activity 1.333e-11 ± 1.667e-12 mol s^-1 g^-1
Rattus norvegicus: thymidine kinase (EC 2.7.1.21). Source: Regulation of deoxynucleoside kinase activities in rat liver mitochondria (PMID 6121703).
  forward direction; tissue liver; rate law Michaelis-Menten; pH 7.8, 37 °C; concentration(ATP) 0.01 M, concentration(Thymidine) 0 to 0.0005 M, Km(Thymidine) 1.86e-05 M, Vmax 3.5e-10 ± 2.667e-11 mol s^-1 g^-1
  forward direction; tissue liver; rate law Michaelis-Menten; pH 7.8, 37 °C; Vmax 1.017e-09 ± 7.167e-11 mol s^-1 g^-1, Km(Thymidine) 1.86e-05 M, concentration(ATP) 0.01 M, concentration(Thymidine) 0 to 0.0005 M
  forward direction; tissue liver; rate law Michaelis-Menten; pH 7.8, 37 °C; Km(Thymidine) 1.86e-05 M, concentration(ATP) 0.01 M, concentration(Thymidine) 0 to 0.0005 M, Vmax 9.333e-10 ± 7.833e-11 mol s^-1 g^-1
  forward direction; tissue liver; rate law Michaelis-Menten; pH 7.8, 37 °C; concentration(Thymidine) 0 to 0.0005 M, concentration(ATP) 0.01 M, Km(Thymidine) 1.86e-05 M, Vmax 3.833e-10 ± 3.167e-11 mol s^-1 g^-1
  forward direction; tissue liver; inhibited by dTDP; rate law Inhibition; pH 7.8, 37 °C; Ki(dTDP) 0.021 M, Vmax 1e-09 ± 6.833e-11 mol s^-1 g^-1, concentration(Thymidine) 0 to 0.0005 M, concentration(dTDP) 0.0005 M, concentration(ATP) 0.01 M
  forward direction; tissue liver; inhibited by dTTP; rate law Inhibition; pH 7.8, 37 °C; Ki(dTTP) 0.0007 M, Vmax 1e-09 ± 6.833e-11 mol s^-1 g^-1, concentration(dTTP) 0.0005 M, concentration(Thymidine) 0 to 0.0005 M, concentration(ATP) 0.01 M
  forward direction; tissue liver; inhibited by dCTP; rate law Inhibition; pH 7.8, 37 °C; concentration(Thymidine) 0 to 0.0005 M, Vmax 1e-09 ± 6.833e-11 mol s^-1 g^-1, concentration(ATP) 0.01 M, concentration(dCTP) 0.0005 M, Ki(dCTP) 0.0027 M
Rattus norvegicus: thymidine kinase (EC 2.7.1.21), Tk1 (P27158). Source: Activity profiles of deoxynucleoside kinases and 5`-nucleotidases in cultured adipocytes and myoblastic cells: insights into mitochondrial toxicity of nucleoside analogs (PMID 15748706).
  forward direction; tissue myoblast cell line; specific enz. activity 2.019e-08 ± 1.673e-09 mol s^-1 g^-1, concentration(Thymidine) 1.1e-05 M, concentration(ATP) 0.005 M
  forward direction; tissue myoblast cell line; concentration(Thymidine) 1.1e-05 M, concentration(ATP) 0.005 M, specific enz. activity 2.807e-09 ± 2.833e-11 mol s^-1 g^-1
  forward direction; tissue myoblast cell line; concentration(ATP) 0.005 M, specific enz. activity 4.833e-11 ± 5e-12 mol s^-1 g^-1, concentration(Thymidine) 1.1e-05 M
Staphylococcus aureus: thymidine kinase (EC 2.7.1.21), tdk (Q0H0G9). Source: Deoxyribonucleoside kinases activate nucleoside antibiotics in severely pathogenic bacteria (PMID 17526755).
  forward direction; rate law Michaelis-Menten; recombinant; pH 8; kcat/Km(Thymidine) 1.6e+05 M^-1 s^-1, Vmax 2e-05 mol s^-1 g^-1, kcat 0.44 s^-1, concentration(ATP) 0.0025 M, Km(Thymidine) 2.8e-06 M, concentration(Thymidine) 0 to 8e-06 M
  forward direction; rate law Substrate inhibition; recombinant; pH 8; concentration(Thymidine) 8e-06 M, kcat/Km(Thymidine) 1.6e+05 M^-1 s^-1, Km(Thymidine) 2.8e-06 M, Vmax 2e-05 mol s^-1 g^-1, Ki(Thymidine) 0.000257 M, concentration(ATP) 0.0025 M, kcat 0.44 s^-1
Thermotoga maritima: thymidine kinase (EC 2.7.1.21), tdk (Q9WYN2). Source: Quaternary structure change as a mechanism for the regulation of thymidine kinase 1-like enzymes (PMID 18073106).
  forward direction; rate law Michaelis-Menten; recombinant; pH 7.2, 37 °C; kcat/Km(Thymidine) 6e+05 M^-1 s^-1, concentration(unknown compound) 0.0133 to 0.08 mg/ml, Km(Thymidine) 5e-07 ± 2e-07 M, kcat 0.3 ± 0.08 s^-1
  forward direction; rate law Michaelis-Menten; recombinant; pH 7.2, 37 °C; concentration(unknown compound) 0.0133 to 0.08 mg/ml, Km(ATP) 4e-05 ± 1.2e-05 M, kcat/Km(ATP) 1e+04 M^-1 s^-1, kcat 0.4 ± 0.04 s^-1
  forward direction; concentration(Enzyme) 0.0133 to 0.08 mg/ml, kcat 0.51 ± 0.01 s^-1, kcat/Km(Thymidine) 4.3e+05 M^-1 s^-1, Km(Thymidine) 1.2e-06 ± 2e-07 M
  forward direction; concentration(Enzyme) 0.0133 to 0.08 mg/ml, kcat/Km(Thymidine) 6.3e+05 M^-1 s^-1, kcat 0.59 ± 0.02 s^-1, Km(Thymidine) 9e-07 ± 2e-07 M
  forward direction; kcat 0.25 ± 0.01 s^-1, concentration(Enzyme) 0.0133 to 0.08 mg/ml, kcat/Km(Thymidine) 3.4e+05 M^-1 s^-1, Km(Thymidine) 7e-07 ± 1e-07 M
  forward direction; kcat/Km(Thymidine) 7.7e+05 M^-1 s^-1, kcat 0.62 ± 0.01 s^-1, Km(Thymidine) 8e-07 ± 1e-07 M, concentration(Enzyme) 0.0133 to 0.08 mg/ml
  forward direction; Km(Thymidine) 5e-07 ± 1e-07 M, kcat 0.47 ± 0.01 s^-1, kcat/Km(Thymidine) 9.6e+05 M^-1 s^-1, concentration(Enzyme) 0.0133 to 0.08 mg/ml
  forward direction; kcat 1.91 ± 0.05 s^-1, kcat/Km(Thymidine) 6.4e+05 M^-1 s^-1, Km(Thymidine) 3e-06 ± 3e-07 M, concentration(Enzyme) 0.0133 to 0.08 mg/ml
  forward direction; concentration(Enzyme) 0.0133 to 0.08 mg/ml, Km(ATP) 8.6e-05 ± 7e-06 M, kcat 0.52 ± 0.01 s^-1, kcat/Km(ATP) 6000 M^-1 s^-1
  forward direction; concentration(Enzyme) 0.0133 to 0.08 mg/ml, Km(ATP) 2.3e-05 ± 4e-06 M, kcat/Km(ATP) 1.5e+04 M^-1 s^-1, kcat 0.35 ± 0.01 s^-1
  forward direction; concentration(Enzyme) 0.0133 to 0.08 mg/ml, Km(ATP) 3.5e-05 ± 5e-06 M, kcat/Km(ATP) 6000 M^-1 s^-1, kcat 0.2 ± 0.005 s^-1
  forward direction; kcat 0.45 ± 0.005 s^-1, concentration(Enzyme) 0.0133 to 0.08 mg/ml, kcat/Km(ATP) 4000 M^-1 s^-1, Km(ATP) 0.000112 ± 1e-05 M
  forward direction; kcat 0.38 ± 0.008 s^-1, Km(ATP) 2.9e-05 ± 3e-06 M, concentration(Enzyme) 0.0133 to 0.08 mg/ml, kcat/Km(ATP) 1.3e+04 M^-1 s^-1
Vaccinia virus: thymidine kinase (EC 2.7.1.21), OPG101 (P68563). Source: Biophysical characterization of vaccinia virus thymidine kinase substrate utilization (PMID 17335913).
  forward direction; cofactor Mg2+; rate law Michaelis-Menten; recombinant; pH 8, 37 °C; concentration(ATP) 0.0005 M, concentration(unknown compound) 0.01 to 0.04 mg/ml, concentration(Mg2+) 0.0025 M, kcat 0.2 ± 0.07 s^-1, Km(Thymidine) 2.7e-05 ± 3.6e-06 M, concentration(Thymidine) 0.00025 to 0.00075 M
  forward direction; cofactor Mg2+; rate law Michaelis-Menten; recombinant; pH 8, 37 °C; concentration(Mg2+) 0.001 M, concentration(unknown compound) 1e-06 to 4e-06 M, Km(Thymidine) 2.41e-05 ± 2.8e-06 M, concentration(Thymidine) 0.001 to 0.01 M, enthalpy change -75.78 ± 0.4187 J/mol, concentration(ATP) 0.001 M, kcat 0.9211 ± 0.1675 J/mol
Xenopus laevis: deoxynucleoside kinase (EC 2.7.1.145), tk2.S (Q8UVZ9). Source: Deoxyribonucleoside kinases belonging to the thymidine kinase 2 (TK2)-like group vary significantly in substrate specificity, kinetics and feed-back regulation (PMID 11812127).
  forward direction; tissue brain; rate law Negative Hill Cooperativity; recombinant; pH 7.8, 37 °C; S_half(Thymidine) 0.000138 M, concentration(ATP) 0.00015 M, Vmax 0.0001567 katal g^-1, Hill coefficient(Thymidine) 0.66
  forward direction; tissue brain; inhibited by dTTP; rate law Competitive inhibition; recombinant; pH 7.8, 37 °C; Ki(dTTP) 1.3e-08 ± 4e-09 M, concentration(Thymidine) 1e-05 M, Km(ATP) 2.5e-06 M
  forward direction; tissue brain; inhibited by dTTP; rate law Competitive inhibition; recombinant; pH 7.8, 37 °C; Vmax 5.667e-05 katal g^-1, Km(Thymidine) 1.53e-05 M, Ki(dTTP) 1.77e-05 ± 2.3e-06 M, concentration(ATP) 0.0025 M
  forward direction; tissue brain; inhibited by dCTP; rate law Uncompetitive inhibition; recombinant; pH 7.8, 37 °C; concentration(ATP) 0.0025 M, Km(Thymidine) 1.53e-05 M, Ki(dCTP) 2.32e-07 ± 4.4e-08 M, Vmax 5.667e-05 katal g^-1
  forward direction; tissue brain; inhibited by dCTP; rate law Competitive inhibition; recombinant; pH 7.8, 37 °C; Ki(dCTP) 9e-10 ± 3e-10 M, Km(ATP) 2.5e-06 M, concentration(Thymidine) 1e-05 M